L-methionine biosynthesis via de novo pathway in Buchnera aphidicola subsp. Schizaphis graminum (strain Sg)

Class: Amino-acid biosynthesis

Member: 5,10-methylenetetrahydrofolate reductase, gene metF (BUsg_043), UniProt Q8KA62, EC 1.5.1.54
  (6R)-5,10-methylene-5,6,7,8-tetrahydrofolate + NADH + H(+) => (6S)-5-methyl-5,6,7,8-tetrahydrofolate + NAD(+) [RHEA:19821]
  Cofactors: FAD
  Evidence for the pathway: by similarity

Sub-pathway: L-homoserine from L-aspartate
Step 1 of 3: Bifunctional aspartokinase/homoserine dehydrogenase, gene thrA (BUsg_188), UniProt Q8K9U9, EC 2.7.2.4, 1.1.1.3
  L-aspartate 4-semialdehyde + NADPH + H(+) => L-homoserine + NADP(+) [RHEA:15761]
  L-aspartate 4-semialdehyde + NADH + H(+) => L-homoserine + NAD(+) [RHEA:15757]
  L-aspartate + ATP => 4-phospho-L-aspartate + ADP [RHEA:23776]
  Cofactors: a metal cation
  Function: Bifunctional aspartate kinase and homoserine dehydrogenase that catalyzes the first and the third steps toward the synthesis of lysine, methionine and threonine from aspartate.
  Evidence for the pathway: by similarity
Step 2 of 3: Aspartate-semialdehyde dehydrogenase, gene asd (BUsg_433), UniProt Q8K9B5, EC 1.2.1.11
  L-aspartate 4-semialdehyde + phosphate + NADP(+) = 4-phospho-L-aspartate + NADPH + H(+) [RHEA:24284]
  Function: Catalyzes the NADPH-dependent formation of L-aspartate-semialdehyde (L-ASA) by the reductive dephosphorylation of L-aspartyl-4-phosphate.
  Evidence for the pathway: by sequence model
Step 3 of 3: Bifunctional aspartokinase/homoserine dehydrogenase, gene thrA (BUsg_188), UniProt Q8K9U9, EC 2.7.2.4, 1.1.1.3
  L-aspartate 4-semialdehyde + NADPH + H(+) => L-homoserine + NADP(+) [RHEA:15761]
  L-aspartate 4-semialdehyde + NADH + H(+) => L-homoserine + NAD(+) [RHEA:15757]
  L-aspartate + ATP => 4-phospho-L-aspartate + ADP [RHEA:23776]
  Cofactors: a metal cation
  Function: Bifunctional aspartate kinase and homoserine dehydrogenase that catalyzes the first and the third steps toward the synthesis of lysine, methionine and threonine from aspartate.
  Evidence for the pathway: by similarity

Sub-pathway: L-methionine from L-homocysteine (MetE route)
Step 1 of 1: 5-methyltetrahydropteroyltriglutamate--homocysteine methyltransferase, gene metE (BUsg_031), UniProt Q8KA71, EC 2.1.1.14
  5-methyltetrahydropteroyltri-L-glutamate + L-homocysteine = tetrahydropteroyltri-L-glutamate + L-methionine [RHEA:21196]
  Cofactors: Zn(2+)
  Function: Catalyzes the transfer of a methyl group from 5-methyltetrahydrofolate to homocysteine resulting in methionine formation.
  Evidence for the pathway: by sequence model
